Regulon: TyrR regulon
Organism: Moritella sp. PE36
Source: RegPrecise 3
Regulator type: Transcription factor
Regulation mode: activator (repressor)
Size: 2 genes in 2 operons
Method: comparative genomics reconstruction; positions are relative to the first gene's start codon
Biological process: Aromatic amino acid metabolism
Effector: Tyrosine; Phenylalanine
Regulator family: TyrR
Regulator locus tag: PE36_04363
Regulog: TyrR - Psychromonadaceae/Aeromonadales

Regulated operons:
Operon tyrR
  Site: GTTGATACTGCCGTTTACAT at -58 (score 4)
  tyrR (PE36_04363): Transcriptional regulator of aromatic amino acid biosynthesis
Operon tyrP
  Sites: CTGTAAATATTAGTTTCCAA at -196 (score 4.6); TTGTAAACATAAGTTTACAC at -78 (score 5.5)
  tyrP (PE36_13494): Tyrosine-specific transport protein
